MNXR198890: L-aspartate oxidase

Reaction: L-aspartate (MNXM1364497) + fumarate (MNXM737340) = Iminoaspartate (MNXM1370455) + H(+) (MNXM1) + succinate (MNXM25)
Mass and charge balanced.
EC numbers: 1.5.99

The same reaction in each source database:
- BiGG ASPO5 (L-aspartate oxidase): H+ + Iminoaspartate + Succinate = L-Aspartate + Fumarate
- BiGG ASPO5_1 (L-aspartate oxidase): Iminoaspartate + Succinate = L-Aspartate + Fumarate
- VMH ASPO5: L-aspartate + Fumarate => h + Iminoaspartate + Succinate
